Pathway: tetrahydrofolate biosynthesis
Organism: Neisseria meningitidis serogroup A / serotype 4A (strain DSM 15465 / Z2491)

Class: Cofactor biosynthesis

Sub-pathway: 7,8-dihydrofolate from 2-amino-4-hydroxy-6-hydroxymethyl-7,8-dihydropteridine diphosphate and 4-aminobenzoate
Step 1 of 2: Dihydropteroate synthase, gene folP (NMA1950), UniProt Q9JT70, EC 2.5.1.15
  (7,8-dihydropterin-6-yl)methyl diphosphate + 4-aminobenzoate = 7,8-dihydropteroate + diphosphate [RHEA:19949]
  Cofactors: Mg(2+)
  Function: Catalyzes the condensation of para-aminobenzoate (pABA) with 6-hydroxymethyl-7,8-dihydropterin diphosphate (DHPt-PP) to form 7,8-dihydropteroate (H2Pte), the immediate precursor of folate derivatives.

Sub-pathway: 5,6,7,8-tetrahydrofolate from 7,8-dihydrofolate
Step 1 of 1: Dihydrofolate reductase, gene folA (NMA2179), UniProt Q9JSQ9, EC 1.5.1.3
  (6S)-5,6,7,8-tetrahydrofolate + NADP(+) = 7,8-dihydrofolate + NADPH + H(+) [RHEA:15009]
